SIK3 (Homo sapiens): relations recorded in PhosphoSitePlus

SIK3 has its phosphorylation controlled by PRKACA [PMID 18669648, 19369195, 20166139, 20686112, 20736484, 21712546 and 25 more]; STK11 [PMID 14976552, 19369195, 22588126, 22617229, 23186163, 25850435 and 4 more]; STK24 [PMID 14976552, 19369195, 22588126, 22617229, 23186163, 25850435 and 4 more]; STK26 [PMID 14976552, 19369195, 22588126, 22617229, 23186163, 25850435 and 4 more]; STK3 [PMID 14976552, 19369195, 22588126, 22617229, 23186163, 25850435 and 4 more]; STK4 [PMID 14976552, 19369195, 22588126, 22617229, 23186163, 25850435 and 4 more].